MNXR130365: reaction in the MetaNetX namespace

Reaction: p-nitrophenyl phenyl phosphonate + H2O = 4-nitrophenol + Phenyl phosphonate
Not balanced or not checked.
Compounds:
- p-nitrophenyl phenyl phosphonate (MNXM165058; chebi:91050), C12H10NO5P, charge 0, SMILES O=[N+]([O-])C1=CC=C(O[PH](=O)OC2=CC=CC=C2)C=C1
- H2O (WATER; mnx:WATER), H2O, charge 0, SMILES [H]O[H]
- 4-nitrophenol (MNXM526; chebi:57917), C6H4NO3, charge -1, SMILES O=[N+]([O-])C1=CC=C([O-])C=C1
- Phenyl phosphonate (MNXM739984; sabiorkM:26332), C12H11O3P, charge 0, SMILES O=[PH](OC1=CC=CC=C1)OC1=CC=CC=C1
EC numbers: 3.1.3.5 (5'-nucleotidase); 3.1.4.1 (phosphodiesterase I); 3.1.4.39 (alkylglycerophosphoethanolamine phosphodiesterase)

The same reaction in each source database:
- SABIO-RK 11267: H2O + 4-Nitrophenyl phenyl phosphonate = p-Nitrophenol + Phenyl phosphonate
